Text mining of the figure suggests these Homo sapiens genes: TMED7, LINC01194, DECR1, POLR3A, FAS, FASN, DES, ABCC6, FOXC1, PAK3, TIMP1

Caption: Strategies for engineering fatty acid biosynthetic pathway in eukaryotic microalgae. Pathways marked in red facilitate the biosynthesis of lipids. Pathways marked in blue repress the biosynthesis of lipids
Paper: Engineering Fatty Acid Biosynthesis in Microalgae: Recent Progress and Perspectives. Yanhui Song, et al. Mar Drugs. 2024 May;22(5). PMC11122798, F1
Pathway figure: Strategies for engineering fatty acid biosynthetic pathway in eukaryotic microalgae
